Organism: Homo sapiens
Source: PhosphoSitePlus regulatory sites

Modified sites with a known effect (3):
- S167 phosphorylation: LFPSFIHsQKRNPQT | domain Catalase | function: protein conformation; enzymatic activity, induced | note: phosphorylation necessary for tetramerization | PMID 24211614
- Y231 phosphorylation: NANGEAVyCKFHYKT | domain Catalase | function: enzymatic activity, induced | PMID 12777400
- Y386 phosphorylation: YRARVANyQRDGPMC | domain Catalase | function: enzymatic activity, induced | PMID 12777400

Protein: CAT (catalase)
Protein type: Amino Acid Metabolism - tryptophan; Apoptosis; EC 1.11.1.6; Endoplasmic reticulum; Energy Metabolism - methane; Hydrolase; Mitochondrial; Oxidoreductase
UniProt: P04040
